Possible Homo sapiens genes, matched automatically to the figure's text: EGFR, EGF, TGFA, BTC

Caption: EGFR wild type and EGFRvIII mutated comparison. (a) The epidermal growth factor receptor (EGFR) comprises three domains: an extracellular domain, a transmembrane domain (hydrophobic), and an intracellular domain (distinctive of EGFRs from the TKI family and highly conserved). The extracellular domain comprises four smaller domains (DI-DIV). DI and DII are essential to ligand binding. EGFRvIII was obtained because the 801 bp in-frame deletion of 2–7 exons of the EGFR gene. (b) The extracellular domain interacts with numerous ligands, including epidermal growth factor (EGF) protein, EGFR-like growth factors, epiregulin (EPR), transforming growth factor-alpha (TGF-α), and betacellulin (BTC). EGFR is activated by ligand binding followed by dimerization, which provokes a conformational shift that further supports EGFR intracellular triggering by specific phosphorylated tyrosine residues (Y845, Y992, Y1068, Y1086, and Y1173) at the carboxyl-terminal domain, followed by activation of a complex program of downstream intracellular signals within the cytoplasm and nucleus, including RAS-MAPK, phosphatidylinositol-3-kinase (PI3K)/Akt and signal transducer and activator of transcription 3 (STAT3) pathways. These downstream signaling cascades prompt cell proliferation, loss of differentiation, invasion, angiogenesis, and inhibition of apoptosis. EGFRVIII maintains intact transmembrane and intracellular kinase domains, granting EGFRvIII independence of ligand binding to support further growth signaling in GBM cells and malignancy
Paper: vNARs as Neutralizing Intracellular Therapeutic Agents: Glioblastoma as a Target. Alejandro Manzanares-Guzmán, et al. Antibodies (Basel). 2024 Mar;13(1). PMC10967338, F2
Pathway figure: EGFR wild type and EGFRvIII mutated comparison
